Pathway figure: Constructed metabolic pathway showing relative metabolite contents for four different leukemia cell lines and a normal hematopoietic stem cell (HSC) line
Paper: Profiling of Metabolic Differences between Hematopoietic Stem Cells and Acute/Chronic Myeloid Leukemia. Byung Hoo Song, et al. Metabolites. 2020 Nov;10(11):427. PMC7692247, F3

Caption: Constructed metabolic pathway showing relative metabolite contents for four different leukemia cell lines and a normal hematopoietic stem cell (HSC) line. The pathway was modified from the Kyoto Encyclopedia of Genes and Genomes (KEGG) database (http://www.genome.jp/kegg/). The colored squares (blue-to-red) represent relative metabolite abundance in the five cell lines.
